Curated chemical-gene interactions, Comparative Toxicogenomics Database (part 1 of 4)
Organism: Homo sapiens

The compound results in increased expression of mRNA:
- ALDH1A1, CD24, CD34, CD44, SNAI2, VIM (PMID 39832751)
- CHAC1, GPR18, SGK1, SLC7A11, SQLE, VLDLR (PMID 25424538)
- BAX, CDKN1A, GADD45B, MDM2, TP53 (PMID 30981936)
- CASP1, IL18, IL1B, NLRP3 (PMID 30835941)
- CYP1A1, CYP1A2, CYP2B6, CYP3A4 (PMID 16190164)
- ABCG2, CGB3, GCM1 (PMID 22285354)
- APEX1, LIG3, PARP1 (PMID 28887667)
- CYP2C19, CYP2D6, CYP3A5 (PMID 16757081)
- GSR, HMOX1, NFE2L2 (PMID 23850137)
- IL13, IL17A, IL6 (PMID 22265773)
- AHR, NCEH1 (PMID 32171938)
- ANXA10, S100P (PMID 32194361)
- AR, ESR1 (PMID 35457321)
- CYP2A6, NR1I3 (PMID 22310298)
- FAS, TNF (PMID 18155347)
- NR1I2, UGT1A1 (PMID 36893891)
- PDGFA, TGFB1 (PMID 30978295)
- PON2, SP1 (PMID 24979751)
- ABCB1 (PMID 28549829)
- ACHE (PMID 33930485)
- CHRM2 (PMID 30278244)
- CYP1B1 (PMID 19326769)
- GFAP (PMID 31136966)
- GSTA1 (PMID 21907274)
- LEP (PMID 30879083)
- OGG1 (PMID 29359425)
- ROMO1 (PMID 26435000)
- SLC40A1 (PMID 25176568)
- TH (PMID 34259569)

The compound results in increased expression of protein:
- APAF1, BAD, CASP1, CASP3, CASP9, NLRP3, PYCARD (PMID 26435000)
- BCR, CLIP3, IL6, MAPK1, MAPK3, PPP2R3B, PSME3IP1 (PMID 16790487)
- NOS2, PARP1, POLB, XRCC1 (PMID 28887667)
- ABCB1, ABCG2, CGB3 (PMID 28549829)
- AHR, H2AX (PMID 32156659)
- CYP1A1, S100P (PMID 32194361)
- CYP2B6, CYP3A4 (PMID 15548381)
- IL18, IL1B (PMID 30835941)
- MMP2, VIM (PMID 32956863)
- NOS3, VEGFA (PMID 32526215)
- AIFM1 (PMID 33078895)
- BDNF (PMID 33011216)
- CD44 (PMID 39832751)
- CD86 (PMID 23994500)
- GFAP (PMID 31136966)
- GSTA1 (PMID 21907274)
- HIF1A (PMID 38844257)
- HSPA5 (PMID 27993609)
- MCM2 (PMID 32171938)
- OGG1 (PMID 29359425)
- PTGS2 (PMID 23416140)
- TH (PMID 34259569)
- TNF (PMID 24793810)

The compound results in decreased expression of mRNA:
- AIG1, ATP8B2, BIK, FNBP4, LAT2, PPTC7 (PMID 26299976)
- CD24, CD34, CTNNB1, VEGFA, VIM (PMID 39832751)
- ALDH8A1, HSPA5, LGALS1, VPREB1 (PMID 25424538)
- ARG1, CYP7A1, G6PC1 (PMID 32194361)
- FLT1, HIF1A, PPARG (PMID 31509763)
- FOXG1, NCAM1, PAX6 (PMID 28112198)
- GSTA4, GSTM1, GSTM3 (PMID 33011216)
- IFNG, IL4, IL6 (PMID 19589100)
- NFE2L2, PPARGC1A, SIRT1 (PMID 30835941)
- ESR2, PGR (PMID 35457321)
- AHR (PMID 39284535)
- BCL2 (PMID 18155347)
- ESR1 (PMID 32171938)
- HAMP (PMID 25176568)
- IL1B (PMID 26948828)
- OCLN (PMID 36167171)
- OGG1 (PMID 28887667)
- PON2 (PMID 36058312)

The compound results in decreased expression of protein:
- CD33, CD83, ITGAX (PMID 23994500)
- NFE2L2, PPARGC1A, SIRT1 (PMID 30835941)
- BCL2, PON2 (PMID 36058312)
- CYP1A1, CYP1A2 (PMID 21784029)
- CYP2C19, CYP7A1 (PMID 32194361)
- NDUFS3, TIMM23 (PMID 26070385)
- PPARG, TH (PMID 24793810)
- HYDIN (PMID 16790487)
- MFN1 (PMID 28112198)
- TP53 (PMID 27993609)

The compound results in decreased activity of protein:
- CYP1A1, CYP2B6, CYP2D6 (PMID 20183062)
- ACHE, BCHE (PMID 18617161)
- CES1, CES2 (PMID 26790371)
- TOP2A, TOP2B (PMID 26198043)
- CYP1A2 (PMID 16790556)
- CYP2E1 (PMID 22634058)
- CYP3A4 (PMID 15560889)
- ESR1 (PMID 22562034)

The compound results in increased activity of protein:
- MAPK1, MAPK3 (PMID 24793810)
- CASP3 (PMID 18996166)
- CAT (PMID 23850137)
- CYP3A4 (PMID 22310298)
- ESR1 (PMID 15064155)
- MPO (PMID 26519479)
- NR1I2 (PMID 15548381)
- NR1I3 (PMID 28927721)
- PON2 (PMID 24979751)

The compound binds to protein:
- DDC, GAD1, GAD2, HDC (PMID 35151785)
- ABCB1 (PMID 8917702)
- AR (PMID 34352351)
- CHRM2 (PMID 36058312)
- NR1I2 (PMID 36893891)
- PGR (PMID 31889325)

The compound affects the expression of protein:
- CCND1, CTNNB1, MYC (PMID 33930485)
- HMOX1, SOD2 (PMID 24793810)
- NFE2L2, OGG1 (PMID 28887667)
- NOS1 (PMID 32526215)

The compound results in increased phosphorylation of protein:
- EGFR, MAPK1, MAPK3 (PMID 26514924)
- SMAD2, SMAD3, SRC (PMID 32156659)
- EIF2S1 (PMID 27993609)

The compound results in increased cleavage of protein:
- ANXA5, CASP3, CASP9, PARP1 (PMID 24793810)
- CASP1 (PMID 30835941)

The compound affects the expression of mRNA:
- ALDH1A1, CD44 (PMID 39832751)
- PON1 (PMID 26948828)
- TNF (PMID 19589100)

The compound results in increased expression of protein modified form:
- CASP3, CASP9, PARP1 (PMID 23416140)

The compound results in decreased phosphorylation of protein:
- AKT2, MAPK1 (PMID 23994500)

The compound affects the localization of protein:
- CYCS (PMID 23416140)
- PRKN (PMID 26070385)

The compound affects the activity of protein:
- GSK3B (PMID 34424684)
- OGG1 (PMID 29359425)

The compound results in increased secretion of protein:
- IL1B (PMID 23994500)
- TNF (PMID 22265773)

The compound metabolite results in decreased activity of protein:
- ACHE (PMID 30625376)

The compound results in increased expression of mRNA alternative form:
- ACHE (PMID 33930485)

The compound affects the cleavage of protein:
- CASP3 (PMID 26070385)

The compound results in decreased secretion of protein:
- IL10 (PMID 23994500)

The compound results in increased mutagenesis of gene:
- KMT2A (PMID 26198043)

The compound metabolite binds to protein:
- PGR (PMID 31889325)

The compound results in increased stability of protein:
- PINK1 (PMID 26070385)

The compound results in increased methylation of gene:
- PPARG (PMID 33540251)

The compound results in increased secretion of mRNA:
- TNF (PMID 22265773)

The compound metabolite affects the activity of protein:
- TP53 (PMID 35435491)

The compound results in increased splicing of mRNA:
- XBP1 (PMID 27993609)

Interactions in context:
- [[the compound co-treated with decamethrin co-treated with polymarcine co-treated with Glyphosate] results in decreased susceptibility to Cisplatin] which results in increased expression of ABCB1 mRNA (PMID 32800223)
- [[the compound co-treated with decamethrin co-treated with polymarcine co-treated with Glyphosate] results in decreased susceptibility to Cisplatin] which results in increased expression of ABCB1 protein (PMID 32800223)
- [[the compound co-treated with decamethrin co-treated with polymarcine co-treated with Glyphosate] results in decreased susceptibility to Fluorouracil] which results in increased expression of ABCB1 mRNA (PMID 32800223)
- [[the compound co-treated with decamethrin co-treated with polymarcine co-treated with Glyphosate] results in decreased susceptibility to Fluorouracil] which results in increased expression of ABCB1 protein (PMID 32800223)
- [[the compound co-treated with decamethrin co-treated with polymarcine co-treated with Glyphosate] results in decreased susceptibility to Temozolomide] which results in increased expression of ABCB1 mRNA (PMID 32800223)
- [[the compound co-treated with decamethrin co-treated with polymarcine co-treated with Glyphosate] results in decreased susceptibility to Temozolomide] which results in increased expression of ABCB1 protein (PMID 32800223)
- the compound inhibits the reaction [ABCB1 protein results in increased export of Doxorubicin] (PMID 8917702)
- [[the compound co-treated with decamethrin co-treated with polymarcine co-treated with Glyphosate] results in decreased susceptibility to Cisplatin] which results in increased expression of ABCC1 mRNA (PMID 32800223)
- [[the compound co-treated with decamethrin co-treated with polymarcine co-treated with Glyphosate] results in decreased susceptibility to Fluorouracil] which results in increased expression of ABCC1 mRNA (PMID 32800223)
- [[the compound co-treated with decamethrin co-treated with polymarcine co-treated with Glyphosate] results in decreased susceptibility to Temozolomide] which results in increased expression of ABCC1 mRNA (PMID 32800223)
- [[the compound co-treated with decamethrin co-treated with polymarcine co-treated with Glyphosate] results in decreased susceptibility to Cisplatin] which results in increased expression of ABCC2 mRNA (PMID 32800223)
- [[the compound co-treated with decamethrin co-treated with polymarcine co-treated with Glyphosate] results in decreased susceptibility to Fluorouracil] which results in increased expression of ABCC2 mRNA (PMID 32800223)
- [[the compound co-treated with decamethrin co-treated with polymarcine co-treated with Glyphosate] results in decreased susceptibility to Temozolomide] which results in increased expression of ABCC2 mRNA (PMID 32800223)
- [the compound co-treated with 2-chloro-5-nitrobenzanilide] affects the expression of ABCG2 mRNA (PMID 34756920)
- [[the compound co-treated with decamethrin co-treated with polymarcine co-treated with Glyphosate] results in decreased susceptibility to Cisplatin] which results in increased expression of ABCG2 mRNA (PMID 32800223)
- [[the compound co-treated with decamethrin co-treated with polymarcine co-treated with Glyphosate] results in decreased susceptibility to Cisplatin] which results in increased expression of ABCG2 protein (PMID 32800223)
- [[the compound co-treated with decamethrin co-treated with polymarcine co-treated with Glyphosate] results in decreased susceptibility to Fluorouracil] which results in increased expression of ABCG2 mRNA (PMID 32800223)
- [[the compound co-treated with decamethrin co-treated with polymarcine co-treated with Glyphosate] results in decreased susceptibility to Fluorouracil] which results in increased expression of ABCG2 protein (PMID 32800223)
- [[the compound co-treated with decamethrin co-treated with polymarcine co-treated with Glyphosate] results in decreased susceptibility to Temozolomide] which results in increased expression of ABCG2 mRNA (PMID 32800223)
- [[the compound co-treated with decamethrin co-treated with polymarcine co-treated with Glyphosate] results in decreased susceptibility to Temozolomide] which results in increased expression of ABCG2 protein (PMID 32800223)
- 1-aminobenzotriazole inhibits the reaction [the compound metabolite results in decreased activity of ACHE protein] (PMID 30625376)
- [the compound co-treated with BDNF protein] results in decreased activity of ACHE protein (PMID 30200437)
- the compound inhibits the reaction [APOE protein results in increased expression of ACHE mRNA] (PMID 30278244)
- GSK3B protein affects the reaction [the compound results in increased expression of ACHE mRNA alternative form] (PMID 33930485)
- Obidoxime Chloride inhibits the reaction [the compound results in decreased activity of ACHE protein] (PMID 21983245)
- Oximes analog inhibits the reaction [the compound results in decreased activity of ACHE protein] (PMID 21983245)
- PON1 protein polymorphism inhibits the reaction [the compound results in decreased activity of ACHE protein] (PMID 31981688)
- pralidoxime inhibits the reaction [the compound results in decreased activity of ACHE protein] (PMID 21983245)
- [the compound co-treated with 2-chloro-5-nitrobenzanilide] affects the expression of AGPAT2 mRNA (PMID 34756920)
- the compound binds to and results in increased activity of AHR protein (PMID 14636698)
- the compound inhibits the reaction [AIFM1 protein binds to NFE2L2 protein] (PMID 33078895)
- AIG1 gene mutant form results in decreased susceptibility to the compound (PMID 26299976)
- [Maneb co-treated with mancozeb co-treated with iprodione co-treated with enilconazole co-treated with the compound co-treated with Diazinon co-treated with Dimethoate] results in decreased expression of ALDH2 mRNA (PMID 34830855)
- [Maneb co-treated with mancozeb co-treated with iprodione co-treated with enilconazole co-treated with the compound co-treated with Diazinon co-treated with Dimethoate] results in decreased expression of and results in decreased activity of ALDH2 protein (PMID 34830855)
- MitoTEMPO inhibits the reaction [the compound results in increased expression of APAF1 protein] (PMID 26435000)
- the compound results in increased expression of and affects the localization of APEX1 protein (PMID 28887667)
- APOE gene polymorphism affects the susceptibility to the compound (PMID 31472362)
- [APOE gene polymorphism affects the susceptibility to the compound] which affects the expression of AVP mRNA (PMID 31472362)
- [APOE gene polymorphism affects the susceptibility to the compound] which affects the expression of AVPR1A mRNA (PMID 31472362)
- [APOE gene polymorphism affects the susceptibility to the compound] which affects the expression of CARTPT mRNA (PMID 31472362)
- [APOE gene polymorphism affects the susceptibility to the compound] which affects the expression of ESR1 mRNA (PMID 31472362)
- [APOE gene polymorphism affects the susceptibility to the compound] which affects the expression of NPY mRNA (PMID 31472362)
- [APOE gene polymorphism affects the susceptibility to the compound] which affects the expression of POMC mRNA (PMID 31472362)
- [APOE protein affects the susceptibility to the compound] which affects the expression of PON2 mRNA (PMID 29729306)
- APOE protein alternative form affects the susceptibility to the compound (PMID 36796608)
- [APOE protein alternative form affects the susceptibility to the compound] which affects the expression of SLC12A5 mRNA (PMID 36796608)
- the compound inhibits the reaction [APOE protein results in increased expression of CHRM2 mRNA] (PMID 30278244)
- the compound inhibits the reaction [Dihydrotestosterone results in increased activity of AR protein] (PMID 28728110)
- ATP8B2 gene mutant form results in decreased susceptibility to the compound (PMID 26299976)
- MitoTEMPO inhibits the reaction [the compound results in increased expression of BAD protein] (PMID 26435000)
- [[the compound co-treated with decamethrin co-treated with polymarcine co-treated with Glyphosate] results in decreased susceptibility to Cisplatin] which results in decreased expression of BAX mRNA (PMID 32800223)
- [[the compound co-treated with decamethrin co-treated with polymarcine co-treated with Glyphosate] results in decreased susceptibility to Cisplatin] which results in decreased expression of BAX protein (PMID 32800223)
- [[the compound co-treated with decamethrin co-treated with polymarcine co-treated with Glyphosate] results in decreased susceptibility to Fluorouracil] which results in decreased expression of BAX mRNA (PMID 32800223)
- [[the compound co-treated with decamethrin co-treated with polymarcine co-treated with Glyphosate] results in decreased susceptibility to Fluorouracil] which results in decreased expression of BAX protein (PMID 32800223)
- [[the compound co-treated with decamethrin co-treated with polymarcine co-treated with Glyphosate] results in decreased susceptibility to Temozolomide] which results in decreased expression of BAX mRNA (PMID 32800223)
- [[the compound co-treated with decamethrin co-treated with polymarcine co-treated with Glyphosate] results in decreased susceptibility to Temozolomide] which results in decreased expression of BAX protein (PMID 32800223)
- [[the compound co-treated with decamethrin co-treated with polymarcine co-treated with Glyphosate] results in decreased susceptibility to Cisplatin] which results in decreased expression of BBC3 mRNA (PMID 32800223)
- [[the compound co-treated with decamethrin co-treated with polymarcine co-treated with Glyphosate] results in decreased susceptibility to Fluorouracil] which results in decreased expression of BBC3 mRNA (PMID 32800223)
- [[the compound co-treated with decamethrin co-treated with polymarcine co-treated with Glyphosate] results in decreased susceptibility to Temozolomide] which results in decreased expression of BBC3 mRNA (PMID 32800223)
- [the compound co-treated with Diazinon] results in decreased activity of BCHE protein (PMID 23123253)
- the compound inhibits the reaction [BDNF protein results in increased activity of BCHE protein] (PMID 30200437)
- pralidoxime inhibits the reaction [the compound results in decreased activity of BCHE protein] (PMID 24052565)
- [[the compound co-treated with decamethrin co-treated with polymarcine co-treated with Glyphosate] results in decreased susceptibility to Cisplatin] which results in increased expression of BCL2 mRNA (PMID 32800223)
- [[the compound co-treated with decamethrin co-treated with polymarcine co-treated with Glyphosate] results in decreased susceptibility to Cisplatin] which results in increased expression of BCL2 protein (PMID 32800223)
- [[the compound co-treated with decamethrin co-treated with polymarcine co-treated with Glyphosate] results in decreased susceptibility to Fluorouracil] which results in increased expression of BCL2 mRNA (PMID 32800223)
- [[the compound co-treated with decamethrin co-treated with polymarcine co-treated with Glyphosate] results in decreased susceptibility to Fluorouracil] which results in increased expression of BCL2 protein (PMID 32800223)
- BIK gene mutant form results in decreased susceptibility to the compound (PMID 26299976)
- [[the compound co-treated with decamethrin co-treated with polymarcine co-treated with Glyphosate] results in decreased susceptibility to Temozolomide] which results in decreased expression of BIRC2 mRNA (PMID 32800223)
- Acetylcysteine inhibits the reaction [the compound results in increased expression of CASP1 protein] (PMID 26435000)
- MitoTEMPO inhibits the reaction [the compound results in increased expression of CASP1 protein] (PMID 26435000)
- NFE2L2 protein inhibits the reaction [the compound results in increased cleavage of CASP1 protein] (PMID 30835941)
- NFE2L2 protein inhibits the reaction [the compound results in increased expression of CASP1 mRNA] (PMID 30835941)
- [the compound affects the localization of CYCS protein] which results in increased activity of CASP3 protein (PMID 23416140)
- [[the compound co-treated with decamethrin co-treated with polymarcine co-treated with Glyphosate] results in decreased susceptibility to Cisplatin] which results in decreased expression of CASP3 mRNA (PMID 32800223)
- [[the compound co-treated with decamethrin co-treated with polymarcine co-treated with Glyphosate] results in decreased susceptibility to Cisplatin] which results in decreased expression of CASP3 protein (PMID 32800223)
- [[the compound co-treated with decamethrin co-treated with polymarcine co-treated with Glyphosate] results in decreased susceptibility to Fluorouracil] which results in decreased expression of CASP3 mRNA (PMID 32800223)
- [[the compound co-treated with decamethrin co-treated with polymarcine co-treated with Glyphosate] results in decreased susceptibility to Fluorouracil] which results in decreased expression of CASP3 protein (PMID 32800223)
- MitoTEMPO inhibits the reaction [the compound results in increased expression of CASP3 protein] (PMID 26435000)
- PRKN protein inhibits the reaction [the compound results in increased cleavage of CASP3 protein] (PMID 26070385)
- PRKN protein inhibits the reaction [the compound results in increased expression of CASP3 protein modified form] (PMID 26070385)
- pyrazolanthrone inhibits the reaction [the compound results in increased expression of CASP3 protein modified form] (PMID 23416140)
- Rosiglitazone promotes the reaction [the compound results in increased cleavage of CASP3 protein] (PMID 24793810)
- SB 203580 inhibits the reaction [the compound results in increased expression of CASP3 protein modified form] (PMID 23416140)
- [[the compound co-treated with decamethrin co-treated with polymarcine co-treated with Glyphosate] results in decreased susceptibility to Temozolomide] which results in decreased expression of CASP8 mRNA (PMID 32800223)
- [[the compound co-treated with decamethrin co-treated with polymarcine co-treated with Glyphosate] results in decreased susceptibility to Temozolomide] which results in decreased expression of CASP8 protein (PMID 32800223)
- [the compound affects the localization of CASP9 protein] which results in increased activity of CYCS protein (PMID 23416140)
- MitoTEMPO inhibits the reaction [the compound results in increased expression of CASP9 protein] (PMID 26435000)
- Acetylcysteine inhibits the reaction [the compound affects the activity of CAT protein] (PMID 26257840)
- AG 1879 affects the reaction [the compound results in decreased expression of CDH1 protein] (PMID 32956863)
- [AG 1879 co-treated with Fulvestrant] inhibits the reaction [the compound results in decreased expression of and affects the localization of CDH1 protein] (PMID 32956863)
- the compound results in decreased expression of and affects the localization of CDH1 protein (PMID 32956863)
- Fulvestrant inhibits the reaction [the compound results in decreased expression of CDH1 protein] (PMID 32956863)
- the compound inhibits the reaction [[ETV2 protein co-treated with GATA2 protein] results in decreased expression of CDH5 protein] (PMID 31404653)
- CDH8 protein affects the reaction [the compound results in increased expression of TH protein] (PMID 34259569)
- the compound results in increased expression of and results in increased secretion of CGB3 protein (PMID 22285354)
- CHD8 protein affects the susceptibility to the compound (PMID 34259569)
- 2-methyl-2H-pyrazole-3-carboxylic acid (2-methyl-4-o-tolylazophenyl)amide affects the reaction [the compound affects the expression of CTNNB1 protein] (PMID 34424684)
- [AG 1879 co-treated with Fulvestrant] inhibits the reaction [the compound results in decreased expression of and affects the localization of CTNNB1 protein] (PMID 32956863)
- AG 1879 inhibits the reaction [the compound results in decreased expression of and affects the localization of CTNNB1 protein] (PMID 32956863)
- the compound affects the expression of and affects the localization of CTNNB1 protein (PMID 39832751)
- the compound results in decreased expression of and affects the localization of CTNNB1 protein (PMID 32956863)
- Fulvestrant inhibits the reaction [the compound results in decreased expression of CTNNB1 protein] (PMID 32956863)
- MF63 compound affects the reaction [the compound affects the expression of CTNNB1 protein] (PMID 34424684)
- [TNF protein co-treated with the compound] results in decreased expression of CXCL8 mRNA (PMID 19589100)
- [[the compound co-treated with decamethrin co-treated with polymarcine co-treated with Glyphosate] results in decreased susceptibility to Fluorouracil] which results in decreased expression of CYCS mRNA (PMID 32800223)
- [[the compound co-treated with decamethrin co-treated with polymarcine co-treated with Glyphosate] results in decreased susceptibility to Temozolomide] which results in decreased expression of CYCS mRNA (PMID 32800223)
- [prochloraz co-treated with the compound co-treated with triflusulfuron-methyl] results in increased expression of CYP19A1 mRNA (PMID 25233012)
- 2-methyl-2H-pyrazole-3-carboxylic acid (2-methyl-4-o-tolylazophenyl)amide inhibits the reaction [the compound results in increased expression of CYP1A1 mRNA] (PMID 25233012, 32171938)
- the compound inhibits the reaction [CYP1A2 protein results in increased chemical synthesis of 2-hydroxyestradiol] (PMID 16790556)
- the compound inhibits the reaction [CYP1A2 protein results in increased metabolism of Estradiol] (PMID 16790556)
- CYP1A2 protein affects the metabolism of the compound (PMID 15557345, 17079358)
- [Atrazine co-treated with the compound co-treated with Endosulfan] results in increased expression of CYP2B6 mRNA (PMID 22515965)
- the compound inhibits the reaction [CYP2B6 protein results in increased chemical synthesis of N,N-diethyl-3-hydroxymethylbenzamide] (PMID 11854147)
- the compound inhibits the reaction [CYP2B6 protein results in increased metabolism of DEET] (PMID 11854147)
- CYP2B6 protein affects the metabolism of the compound (PMID 15557345, 17079358)
- CYP2B6 protein results in decreased sulfation of and results in increased activity of the compound (PMID 15764407)
- CYP2B6 protein results in decreased sulfation of the compound (PMID 17079358)
- CYP2B6 protein results in increased activity of the compound (PMID 22281205)
- CYP2B6 results in increased metabolism of the compound (PMID 20709133)
- CYP2C19 protein affects the metabolism of the compound (PMID 15764407, 16190164, 17079358)
- CYP2C19 protein results in decreased activity of the compound (PMID 22281205)
- CYP2C19 results in increased metabolism of the compound (PMID 20709133)
- CYP2C9 protein affects the metabolism of the compound (PMID 16190164)
- the compound inhibits the reaction [CYP2E1 protein results in increased hydroxylation of Chlorzoxazone] (PMID 22634058)
- [Atrazine co-treated with the compound co-treated with Endosulfan] results in increased expression of CYP3A4 protein (PMID 22515965)
- the compound inhibits the reaction [CYP3A4 protein results in increased chemical synthesis of 2-hydroxyestradiol] (PMID 16790556)
- the compound inhibits the reaction [CYP3A4 protein results in increased hydroxylation of Carbofuran] (PMID 15560889)
- the compound inhibits the reaction [CYP3A4 protein results in increased metabolism of Estradiol] (PMID 16790556)
- the compound promotes the reaction [NR1I2 protein results in increased expression of CYP3A4] (PMID 36893891)
- CYP3A4 protein affects the metabolism of the compound (PMID 16190164, 17079358, 17110060)
- CYP3A4 results in increased metabolism of the compound (PMID 20709133)
- [Endosulfan co-treated with the compound co-treated with Atrazine] results in increased expression of CYP3A4 mRNA (PMID 24343343)
- [Endosulfan co-treated with the compound] results in increased expression of CYP3A4 mRNA (PMID 24343343)
- CYP3A5 protein affects the metabolism of the compound (PMID 17079358, 17110060)
- CYP3A7 protein affects the metabolism of the compound (PMID 17079358, 17110060)
- DCAF12 gene mutant form results in decreased susceptibility to the compound (PMID 26299976)
- the compound binds to [DDC protein binds to Pyridoxal Phosphate] (PMID 35151785)
- afimoxifene inhibits the reaction [[the compound co-treated with Estradiol] results in increased activity of ESR1 protein] (PMID 26812056)
- [the compound co-treated with fenarimol co-treated with Estradiol] results in increased activity of ESR1 protein (PMID 26812056)
- the compound promotes the reaction [Estradiol results in increased activity of ESR1 protein] (PMID 26812056)
- [fludioxonil co-treated with N-(2,3-dichloro-4-hydroxyphenyl)-1-methylcyclohexanecarboxamide co-treated with the compound] results in increased activity of ESR1 protein (PMID 26812056)
- Tamoxifen inhibits the reaction [the compound results in increased activity of ESR1 protein] (PMID 32171938)
- the compound inhibits the reaction [[ETV2 protein co-treated with GATA2 protein] results in increased expression of SPN protein] (PMID 31404653)
- FNBP4 gene mutant form results in decreased susceptibility to the compound (PMID 26299976)
- the compound binds to [GAD1 protein binds to Pyridoxal Phosphate] (PMID 35151785)
- the compound binds to [GAD2 protein binds to Pyridoxal Phosphate] (PMID 35151785)
- GPAT4 gene mutant form results in decreased susceptibility to the compound (PMID 26299976)
- 2-methyl-2H-pyrazole-3-carboxylic acid (2-methyl-4-o-tolylazophenyl)amide affects the reaction [the compound affects the activity of GSK3B protein] (PMID 34424684)
- [Acetylcysteine co-treated with the compound] results in increased activity of GSK3B protein (PMID 33930485)
- MF63 compound affects the reaction [the compound affects the activity of GSK3B protein] (PMID 34424684)
- [[the compound co-treated with decamethrin co-treated with polymarcine co-treated with Glyphosate] results in decreased susceptibility to Cisplatin] which results in increased expression of GSTM1 mRNA (PMID 32800223)
- [[the compound co-treated with decamethrin co-treated with polymarcine co-treated with Glyphosate] results in decreased susceptibility to Fluorouracil] which results in increased expression of GSTM1 mRNA (PMID 32800223)
- [[the compound co-treated with decamethrin co-treated with polymarcine co-treated with Glyphosate] results in decreased susceptibility to Temozolomide] which results in increased expression of GSTM1 mRNA (PMID 32800223)
- [Maneb co-treated with mancozeb co-treated with iprodione co-treated with enilconazole co-treated with the compound co-treated with Diazinon co-treated with Dimethoate] results in increased expression of H2AX protein (PMID 34830855)
- the compound binds to [HDC protein binds to Pyridoxal Phosphate] (PMID 35151785)
- alpha-naphthoflavone inhibits the reaction [the compound results in increased expression of HIF1A protein] (PMID 38844257)
- Acetylcysteine affects the reaction [the compound affects the expression of HMOX1 protein] (PMID 33930485)
- Rosiglitazone affects the reaction [the compound affects the expression of HMOX1 protein] (PMID 24793810)
- the compound promotes the reaction [Lipopolysaccharides results in increased expression of IFNG protein] (PMID 16871525)
- NFE2L2 protein inhibits the reaction [the compound results in increased expression of IL18 mRNA] (PMID 30835941)
- NFE2L2 protein inhibits the reaction [the compound results in increased expression of IL18 protein] (PMID 30835941)
- Acetylcysteine inhibits the reaction [the compound results in increased secretion of IL1B protein] (PMID 26435000)
- MitoTEMPO inhibits the reaction [the compound results in increased secretion of IL1B protein] (PMID 26435000)
- NFE2L2 protein inhibits the reaction [the compound results in increased expression of IL1B mRNA] (PMID 30835941)
- NFE2L2 protein inhibits the reaction [the compound results in increased expression of IL1B protein] (PMID 30835941)
- TNF protein inhibits the reaction [the compound results in decreased expression of IL6 mRNA] (PMID 19589100)
- the compound results in increased expression of and results in increased phosphorylation of JUN protein (PMID 28887667)
- LAT2 gene mutant form results in decreased susceptibility to the compound (PMID 26299976)
- Rosiglitazone promotes the reaction [the compound results in increased activity of MAPK1 protein] (PMID 24793810)
- U 0126 inhibits the reaction [the compound results in increased phosphorylation of MAPK1 protein] (PMID 28112198)

Compound: Chlorpyrifos (MeSH D004390)
